PathWhiz transport with no transporter recorded (Mus musculus)

PE(16:0/22:6(4Z,7Z,10Z,13Z,16Z,19Z)): Mitochondrial Inner Membrane => Mitochondrial membrane
PE(16:0/22:6(4Z,7Z,10Z,13Z,16Z,19Z)): Endoplasmic Reticulum Membrane => Mitochondrial membrane
PC(16:0/22:6(4Z,7Z,10Z,13Z,16Z,19Z)): Endoplasmic Reticulum Membrane <=> Mitochondrial membrane
PE(16:0/24:0): Mitochondrial Inner Membrane => Mitochondrial membrane
PE(16:0/24:0): Endoplasmic Reticulum Membrane => Mitochondrial membrane
PC(16:0/24:0): Endoplasmic Reticulum Membrane <=> Mitochondrial membrane
PE(16:0/24:1(15Z)): Mitochondrial Inner Membrane => Mitochondrial membrane
PE(16:0/24:1(15Z)): Endoplasmic Reticulum Membrane => Mitochondrial membrane
PC(16:0/24:1(15Z)): Endoplasmic Reticulum Membrane <=> Mitochondrial membrane
PE(16:1(9Z)/16:1(9Z)): Mitochondrial Inner Membrane => Mitochondrial membrane
PE(16:1(9Z)/16:1(9Z)): Endoplasmic Reticulum Membrane => Mitochondrial membrane
PC(16:1(9Z)/16:1(9Z)): Endoplasmic Reticulum Membrane <=> Mitochondrial membrane
PE(16:1(9Z)/18:0): Mitochondrial Inner Membrane => Mitochondrial membrane
PE(16:1(9Z)/18:0): Endoplasmic Reticulum Membrane => Mitochondrial membrane
PC(16:1(9Z)/18:0): Endoplasmic Reticulum Membrane <=> Mitochondrial membrane
PE(16:1(9Z)/18:1(11Z)): Mitochondrial Inner Membrane => Mitochondrial membrane
PE(16:1(9Z)/18:1(11Z)): Endoplasmic Reticulum Membrane => Mitochondrial membrane
PC(16:1(9Z)/18:1(11Z)): Endoplasmic Reticulum Membrane <=> Mitochondrial membrane
PE(16:1(9Z)/18:1(9Z)): Mitochondrial Inner Membrane => Mitochondrial membrane
PE(16:1(9Z)/18:1(9Z)): Endoplasmic Reticulum Membrane => Mitochondrial membrane
PC(16:1(9Z)/18:1(9Z)): Endoplasmic Reticulum Membrane <=> Mitochondrial membrane
PE(16:1(9Z)/18:2(9Z,12Z)): Mitochondrial Inner Membrane => Mitochondrial membrane
PE(16:1(9Z)/18:2(9Z,12Z)): Endoplasmic Reticulum Membrane => Mitochondrial membrane
PC(16:1(9Z)/18:2(9Z,12Z)): Endoplasmic Reticulum Membrane <=> Mitochondrial membrane
PE(16:1(9Z)/18:3(6Z,9Z,12Z)): Mitochondrial Inner Membrane => Mitochondrial membrane
PE(16:1(9Z)/18:3(6Z,9Z,12Z)): Endoplasmic Reticulum Membrane => Mitochondrial membrane
PC(16:1(9Z)/18:3(6Z,9Z,12Z)): Endoplasmic Reticulum Membrane <=> Mitochondrial membrane
PE(16:1(9Z)/18:3(9Z,12Z,15Z)): Mitochondrial Inner Membrane => Mitochondrial membrane
PE(16:1(9Z)/18:3(9Z,12Z,15Z)): Endoplasmic Reticulum Membrane => Mitochondrial membrane
PC(16:1(9Z)/18:3(9Z,12Z,15Z)): Endoplasmic Reticulum Membrane <=> Mitochondrial membrane
PE(16:1(9Z)/18:4(6Z,9Z,12Z,15Z)): Mitochondrial Inner Membrane => Mitochondrial membrane
PE(16:1(9Z)/18:4(6Z,9Z,12Z,15Z)): Endoplasmic Reticulum Membrane => Mitochondrial membrane
PC(16:1(9Z)/18:4(6Z,9Z,12Z,15Z)): Endoplasmic Reticulum Membrane <=> Mitochondrial membrane
PE(16:1(9Z)/20:0): Mitochondrial Inner Membrane => Mitochondrial membrane
PE(16:1(9Z)/20:0): Endoplasmic Reticulum Membrane => Mitochondrial membrane
PC(16:1(9Z)/20:0): Endoplasmic Reticulum Membrane <=> Mitochondrial membrane
PE(16:1(9Z)/20:1(11Z)): Mitochondrial Inner Membrane => Mitochondrial membrane
PE(16:1(9Z)/20:1(11Z)): Endoplasmic Reticulum Membrane => Mitochondrial membrane
PC(16:1(9Z)/20:1(11Z)): Endoplasmic Reticulum Membrane <=> Mitochondrial membrane
PE(16:1(9Z)/20:2(11Z,14Z)): Mitochondrial Inner Membrane => Mitochondrial membrane
PE(16:1(9Z)/20:2(11Z,14Z)): Endoplasmic Reticulum Membrane => Mitochondrial membrane
PC(16:1(9Z)/20:2(11Z,14Z)): Endoplasmic Reticulum Membrane <=> Mitochondrial membrane
PE(16:1(9Z)/20:3(5Z,8Z,11Z)): Mitochondrial Inner Membrane => Mitochondrial membrane
PE(16:1(9Z)/20:3(5Z,8Z,11Z)): Endoplasmic Reticulum Membrane => Mitochondrial membrane
PC(16:1(9Z)/20:3(5Z,8Z,11Z)): Endoplasmic Reticulum Membrane <=> Mitochondrial membrane
PE(16:1(9Z)/20:3(8Z,11Z,14Z)): Mitochondrial Inner Membrane => Mitochondrial membrane
PE(16:1(9Z)/20:3(8Z,11Z,14Z)): Endoplasmic Reticulum Membrane => Mitochondrial membrane
PC(16:1(9Z)/20:3(8Z,11Z,14Z)): Endoplasmic Reticulum Membrane <=> Mitochondrial membrane
PE(16:1(9Z)/20:4(5Z,8Z,11Z,14Z)): Mitochondrial Inner Membrane => Mitochondrial membrane
PE(16:1(9Z)/20:4(5Z,8Z,11Z,14Z)): Endoplasmic Reticulum Membrane => Mitochondrial membrane
PC(16:1(9Z)/20:4(5Z,8Z,11Z,14Z)): Endoplasmic Reticulum Membrane <=> Mitochondrial membrane
PE(16:1(9Z)/20:4(8Z,11Z,14Z,17Z)): Mitochondrial Inner Membrane => Mitochondrial membrane
PE(16:1(9Z)/20:4(8Z,11Z,14Z,17Z)): Endoplasmic Reticulum Membrane => Mitochondrial membrane
PC(16:1(9Z)/20:4(8Z,11Z,14Z,17Z)): Endoplasmic Reticulum Membrane <=> Mitochondrial membrane
PE(16:1(9Z)/20:5(5Z,8Z,11Z,14Z,17Z)): Mitochondrial Inner Membrane => Mitochondrial membrane
PE(16:1(9Z)/20:5(5Z,8Z,11Z,14Z,17Z)): Endoplasmic Reticulum Membrane => Mitochondrial membrane
PC(16:1(9Z)/20:5(5Z,8Z,11Z,14Z,17Z)): Endoplasmic Reticulum Membrane <=> Mitochondrial membrane
PE(16:1(9Z)/22:0): Mitochondrial Inner Membrane => Mitochondrial membrane
PE(16:1(9Z)/22:0): Endoplasmic Reticulum Membrane => Mitochondrial membrane
PC(16:1(9Z)/22:0): Endoplasmic Reticulum Membrane <=> Mitochondrial membrane
PE(16:1(9Z)/22:1(13Z)): Mitochondrial Inner Membrane => Mitochondrial membrane
PE(16:1(9Z)/22:1(13Z)): Endoplasmic Reticulum Membrane => Mitochondrial membrane
PC(16:1(9Z)/22:1(13Z)): Endoplasmic Reticulum Membrane <=> Mitochondrial membrane
PE(16:1(9Z)/22:2(13Z,16Z)): Mitochondrial Inner Membrane => Mitochondrial membrane
PE(16:1(9Z)/22:2(13Z,16Z)): Endoplasmic Reticulum Membrane => Mitochondrial membrane
PC(16:1(9Z)/22:2(13Z,16Z)): Endoplasmic Reticulum Membrane <=> Mitochondrial membrane
PE(16:1(9Z)/22:4(7Z,10Z,13Z,16Z)): Mitochondrial Inner Membrane => Mitochondrial membrane
PE(16:1(9Z)/22:4(7Z,10Z,13Z,16Z)): Endoplasmic Reticulum Membrane => Mitochondrial membrane
PC(16:1(9Z)/22:4(7Z,10Z,13Z,16Z)): Endoplasmic Reticulum Membrane <=> Mitochondrial membrane
PE(16:1(9Z)/22:5(4Z,7Z,10Z,13Z,16Z)): Mitochondrial Inner Membrane => Mitochondrial membrane
PE(16:1(9Z)/22:5(4Z,7Z,10Z,13Z,16Z)): Endoplasmic Reticulum Membrane => Mitochondrial membrane
PC(16:1(9Z)/22:5(4Z,7Z,10Z,13Z,16Z)): Endoplasmic Reticulum Membrane <=> Mitochondrial membrane
PE(16:1(9Z)/22:5(7Z,10Z,13Z,16Z,19Z)): Mitochondrial Inner Membrane => Mitochondrial membrane
PE(16:1(9Z)/22:5(7Z,10Z,13Z,16Z,19Z)): Endoplasmic Reticulum Membrane => Mitochondrial membrane
PC(16:1(9Z)/22:5(7Z,10Z,13Z,16Z,19Z)): Endoplasmic Reticulum Membrane <=> Mitochondrial membrane
PE(16:1(9Z)/22:6(4Z,7Z,10Z,13Z,16Z,19Z)): Mitochondrial Inner Membrane => Mitochondrial membrane
PE(16:1(9Z)/22:6(4Z,7Z,10Z,13Z,16Z,19Z)): Endoplasmic Reticulum Membrane => Mitochondrial membrane
PC(16:1(9Z)/22:6(4Z,7Z,10Z,13Z,16Z,19Z)): Endoplasmic Reticulum Membrane <=> Mitochondrial membrane
PE(16:1(9Z)/24:0): Mitochondrial Inner Membrane => Mitochondrial membrane
PE(16:1(9Z)/24:0): Endoplasmic Reticulum Membrane => Mitochondrial membrane
PC(16:1(9Z)/24:0): Endoplasmic Reticulum Membrane <=> Mitochondrial membrane
PE(16:1(9Z)/24:1(15Z)): Mitochondrial Inner Membrane => Mitochondrial membrane
PE(16:1(9Z)/24:1(15Z)): Endoplasmic Reticulum Membrane => Mitochondrial membrane
PC(16:1(9Z)/24:1(15Z)): Endoplasmic Reticulum Membrane <=> Mitochondrial membrane
PE(18:0/18:0): Mitochondrial Inner Membrane => Mitochondrial membrane
PE(18:0/18:0): Endoplasmic Reticulum Membrane => Mitochondrial membrane
PC(18:0/18:0): Endoplasmic Reticulum Membrane <=> Mitochondrial membrane
PE(18:0/18:1(11Z)): Mitochondrial Inner Membrane => Mitochondrial membrane
PE(18:0/18:1(11Z)): Endoplasmic Reticulum Membrane => Mitochondrial membrane
PC(18:0/18:1(11Z)): Endoplasmic Reticulum Membrane <=> Mitochondrial membrane
PE(18:0/18:1(9Z)): Mitochondrial Inner Membrane => Mitochondrial membrane
PE(18:0/18:1(9Z)): Endoplasmic Reticulum Membrane => Mitochondrial membrane
PC(18:0/18:1(9Z)): Endoplasmic Reticulum Membrane <=> Mitochondrial membrane
PE(18:0/18:2(9Z,12Z)): Mitochondrial Inner Membrane => Mitochondrial membrane
PE(18:0/18:2(9Z,12Z)): Endoplasmic Reticulum Membrane => Mitochondrial membrane
PC(18:0/18:2(9Z,12Z)): Endoplasmic Reticulum Membrane <=> Mitochondrial membrane
PE(18:0/18:3(6Z,9Z,12Z)): Mitochondrial Inner Membrane => Mitochondrial membrane
PE(18:0/18:3(6Z,9Z,12Z)): Endoplasmic Reticulum Membrane => Mitochondrial membrane
PC(18:0/18:3(6Z,9Z,12Z)): Endoplasmic Reticulum Membrane <=> Mitochondrial membrane
PE(18:0/18:3(9Z,12Z,15Z)): Mitochondrial Inner Membrane => Mitochondrial membrane
PE(18:0/18:3(9Z,12Z,15Z)): Endoplasmic Reticulum Membrane => Mitochondrial membrane
PC(18:0/18:3(9Z,12Z,15Z)): Endoplasmic Reticulum Membrane <=> Mitochondrial membrane
PE(18:0/18:4(6Z,9Z,12Z,15Z)): Mitochondrial Inner Membrane => Mitochondrial membrane
PE(18:0/18:4(6Z,9Z,12Z,15Z)): Endoplasmic Reticulum Membrane => Mitochondrial membrane
PC(18:0/18:4(6Z,9Z,12Z,15Z)): Endoplasmic Reticulum Membrane <=> Mitochondrial membrane
PE(18:0/20:0): Mitochondrial Inner Membrane => Mitochondrial membrane